Camphor
Mus musculus, Comparative Toxicogenomics Database, MeSH D002164

Camphor analog affects the expression of mRNA:
- Col1a2, Runx2, Sparc (PMID 24704097)

Interactions in context:
- Camphor inhibits the reaction [cinnamaldehyde results in increased activity of MPO protein] (PMID 21466812)

Effects on cell and tissue processes:
- Camphor analog affects cardiac muscle cell differentiation, in Embryonic Stem Cells (PMID 24704097)
- Camphor analog affects osteoblast differentiation, in Embryonic Stem Cells (PMID 24704097)
